Organism: Homo sapiens
Source: CORUM
Cell line: HCT116 cells
Purification: coimmunoprecipitation
Reference: PMID 17289029

Subunits (2):
- CTNNB1 (catenin beta 1): Catenin beta-1
- GLIS2 (GLIS family zinc finger 2): Zinc finger protein GLIS2

Complex: CTNNB1-GLIS2 complex
Functions: canonical Wnt signaling pathway
